Pathway: AMP biosynthesis via salvage pathway
Organism: Bacillus anthracis

Class: Purine metabolism

Sub-pathway: AMP from ADP
Step 1 of 1: Adenylate kinase, gene adk (BA_0131), UniProt Q81VQ9, EC 2.7.4.3
  AMP + ATP = 2 ADP [RHEA:12973]
  Location: Cytoplasm
  Function: Catalyzes the reversible transfer of the terminal phosphate group between ATP and AMP. Plays an important role in cellular energy homeostasis and in adenine nucleotide metabolism.
  Evidence for the pathway: by sequence model

Sub-pathway: AMP from adenine
Step 1 of 1: Adenine phosphoribosyltransferase, gene apt (BA_4638), UniProt Q81LI1, EC 2.4.2.7
  AMP + diphosphate = 5-phospho-alpha-D-ribose 1-diphosphate + adenine [RHEA:16609]
  Location: Cytoplasm
  Evidence for the pathway: by sequence model
